Biotin biosynthesis in Yersinia pseudotuberculosis serotype O:1b (strain IP 31758)

Class: Cofactor biosynthesis

Member: 8-amino-7-oxononanoate synthase, gene bioF (YpsIP31758_2843), UniProt A7FKM8, EC 2.3.1.47
  6-carboxyhexanoyl-[ACP] + L-alanine + H(+) = (8S)-8-amino-7-oxononanoate + holo-[ACP] + CO2 [RHEA:42288]
  Cofactors: pyridoxal 5'-phosphate
  Function: Catalyzes the decarboxylative condensation of pimeloyl-[acyl-carrier protein] and L-alanine to produce 8-amino-7-oxononanoate (AON), [acyl-carrier protein], and carbon dioxide.
  Evidence for the pathway: by sequence model
Member: Pimeloyl-[acyl-carrier protein] methyl ester esterase, gene bioH (YpsIP31758_3988), UniProt A7FNV8, EC 3.1.1.85
  6-carboxyhexanoyl-[ACP] methyl ester + H2O = 6-carboxyhexanoyl-[ACP] + methanol + H(+) [RHEA:42700]
  Location: Cytoplasm
  Function: The physiological role of BioH is to remove the methyl group introduced by BioC when the pimeloyl moiety is complete. It allows to synthesize pimeloyl-ACP via the fatty acid synthetic pathway through the hydrolysis of the ester bonds of pimeloyl-ACP esters.
  Evidence for the pathway: by sequence model

Sub-pathway: biotin from 7,8-diaminononanoate
Step 2 of 2: Biotin synthase, gene bioB (YpsIP31758_2844), UniProt A7FKM9, EC 2.8.1.6
  (4R,5S)-dethiobiotin + (sulfur carrier)-SH + 2 reduced [2Fe-2S]-[ferredoxin] + 2 S-adenosyl-L-methionine = (sulfur carrier)-H + biotin + 2 5'-deoxyadenosine + 2 L-methionine + 2 oxidized [2Fe-2S]-[ferredoxin] [RHEA:22060]
  Cofactors: [4Fe-4S] cluster, [2Fe-2S] cluster
  Function: Catalyzes the conversion of dethiobiotin (DTB) to biotin by the insertion of a sulfur atom into dethiobiotin via a radical-based mechanism.
  Evidence for the pathway: by sequence model
